Organism: Escherichia coli K-12 MG1655
General function: transposition
Specific function: Involved in the transposition of the insertion sequence IS2.

Gene Ontology:
Function: DNA binding; DNA integration; DNA recombination; transposition

Protein: Transposase InsD for insertion element IS2A (insD1, b0361, UniProt P0CF53)